# RAD51D
Organism: Homo sapiens
Identifier: O75771
Protein name: DNA repair protein RAD51 homolog 4

Regulation collected from pathway and interaction resources:
1. RNF138 (E3 ubiquitin-protein ligase RNF138) inhibits RAD51D [HINT, Lit-BM-17, SIGNOR; PMID 27161866, 27195665]
2. FOXP3 (Forkhead box protein P3) regulates transcription of RAD51D [HTRIdb; PMID 20554955]
3. Small molecules without a cited paper, each acts on RAD51D: 135565082, 23725625, 24958200, 9931954 [CancerDrugsDB]
4. Binding partners, no direction known: AMOTL2 [HINT, HuRI, IntAct; PMID 25910212, 21516116, 31515488, 32296183]; BLM [HPRD, IntAct, Lit-BM-17, SPIKE; PMID 12975363, 16876111]; C1orf94 [HINT, IntAct; PMID 25910212, 25416956]; CCDC33 [HINT, HuRI; PMID 25910212]; IHO1 [HINT, HuRI, IntAct; PMID 25910212, 32296183]; IKZF1 [HINT, IntAct; PMID 25910212, 21516116, 25416956, 31515488]; IKZF3 [HINT, HuRI, IntAct; PMID 25910212, 25416956, 31515488, 32296183]; KIFC3 [HINT, HuRI, IntAct; PMID 25910212, 25416956, 31515488]; KRT15 [HINT, IntAct; PMID 25910212, 25416956, 31515488]; LNX1 [HINT, IntAct; PMID 25910212, 25416956]; LZTS2 [HINT, HuRI, IntAct; PMID 25910212, 25416956, 32296183]; RAD51B [HINT, HPRD, IntAct; PMID 11751635, 11842113, 33961781, 34591612, 37344587, 37344589, 11744692, 11751636]; RAD51C [HINT, HPRD, IntAct, Lit-BM-17, SPIKE; PMID 10749867, 11751635, 11842113, 14704354, 24141787, 27161866, 33961781, 37344587, 37344589, 11744692]; XRCC2 [BioGRID, DIP, HINT, HPRD, HuRI, IntAct, Lit-BM-17, SPIKE; PMID 11834724, 10749867, 10871607, 11751635, 11842113, 12975363, 14704354, 15115758, 16710300, 16717288, 20189471, 25910212, 27161866, 28864920, 30836272, 33961781, 34591612, 37344587, 37344589, 25416956, 31515488, 32296183, 26186194]; XRCC3 [HPRD, SPIKE; PMID 11744692, 16189514]

Intercellular roles and location: intracellular